Disease: Blastocystosis
KEGG disease H02374
Category: Parasitic infectious disease

Blastocystosis is an infectious disease caused by Blastocystis sp., an anaerobic intestinal parasite of humans and a wide range of animals. Blastocystis sp. is the only stramenopiles known to cause infection in humans. It is possible to recognize the fecal-oral transmission, through ingestion of contaminated food and water, and zoonotic spreads.

## Pathogens
* Blastocystis

## Classification
* Human diseases in ICD-11 classification > 01 Certain infectious or parasitic diseases > Gastroenteritis or colitis of infectious origin > Protozoal intestinal infections > 1A35  Blastocystosis
* Genome-based classification of infectious diseases > Parasitic infections (protists) > Infections caused by Stramenopiles

## Comment
* Nineteen subtypes of Blastocystis have been identified, of which nine (subtype 1-9) have been found in humans, subtype 3 being the most common.

## Cross-references
* ICD-11: 1A35
* MeSH: D016776

## References
* Wawrzyniak I et al. Blastocystis, an unrecognized parasite: an overview of pathogenesis and diagnosis. Ther Adv Infect Dis 1:167-78 (2013) doi:10.1177/2049936113504754
* Vielma JR. Blastocystosis: Epidemiological, clinical, pathogenic, diagnostic, and therapeutic aspects. Invest Clin 60(1):53-78 (2019) doi:10.22209/IC.v60n1a06
